A KEGG ortholog group

## Pathways
  Amoebiasis (map05146)

The ortholog described above: calcium-binding protein
KEGG ortholog K13974
Symbol: EHCBP

## References
  Prasad J et al. Cloning and sequence analysis of a calcium-binding protein gene from a pathogenic strain of Entamoeba histolytica. Mol Biochem Parasitol 52:137-40 (1992) PMID:1625702
